EC 3.4.21.B6: prostasin (BRENDA) (part 1 of 3)
Reaction: endoprotease activity. Trypsin-like enzymatic activity
Class: Hydrolases > Acting on peptide bonds (peptidases) > Serine endopeptidases
Synonyms: CAP-1, CAP1, CAP1/PRSS8, channel activating protease 1, channel activating protease-1, channel-activating protease 1, channel-activating protease-1, prostasin, prostasin/PRSS8, PRSS8, S01.159

Protein:
- Mus musculus, Homo sapiens, Rattus norvegicus, Xenopus laevis, Macaca mulatta [Liu 2002, Yu 1994, Chen 2001, Tong 2004, Chen 2006a, Shipway 2004, Chao 2004, Olivieri 2005, Tuyen 2005, Myerburg 2008, Chen 2006b, Chen 2007, Netzel-Arnett 2006, Bruns 2007, List 2007, Lin 2006, Zhang 2007, Selzer-Plon 2009, Chen 2009a, Costa 2009, Ma 2009, Fu 2010, Chen 2010a, Chen 2010b, Chen 2009b]
- PRSS8 (Q16651); Homo sapiens [Chen 2004, Chen 2006c, Zhu 2008, Tully 2008, Rickert 2008, Spraggon 2009, Buzza 2013, Tamir 2016]
- PRSS8 (Q16651) (PRSS8 (Q16651): precursor); Homo sapiens [Chen 2006a]
- PRSS8 (Q16651) (gene PRSS8); Homo sapiens [Bergum 2012, Uchimura 2014]
- Prss8 (Q99L44); Mus musculus [Verghese 2006]
- Prss8 (Q99L44) (gene PRSS8); Mus musculus, Mus musculus C57BL/6N [Peters 2014]
- Prss8 (Q9ES87); Xenopus laevis [Carattino 2014]
- Prss8 (Q9ESD1); Mus musculus [Miller 2013]
- Prss8 (Q9ESD1) (gene PRSS8); Mus musculus [Uchimura 2014]

Natural substrates and products:
- activated prostasin appears to target several downstream effector proteins, including the epithelial sodium channel and the G protein-coupled protease activated receptor-2, which are both matriptase substrates; Homo sapiens [Buzza 2013]
- critical role in the regulation of extracellular sodium ion transport via its activation of the epithelial cell sodium channel; Homo sapiens [Spraggon 2009]
- proform epithelial sodium channel + H2O -> mature epithelial sodium channel + ?; Homo sapiens [Buzza 2013]
- proform filaggrin + H2O -> mature filaggrin + ?; Mus musculus [Miller 2013]
- proform G protein-coupled protease activated receptor-2 + H2O -> mature G protein-coupled protease activated receptor-2 + ?; Homo sapiens [Buzza 2013]
- Protein + H2O -> ?; Mus musculus, Homo sapiens [Liu 2002, Yu 1994, Chen 2001]
- Toll-like receptor 4 + H2O -> truncated Toll-like receptor 4 + ectodomain (reduction in the full-length form and reduction of the activation of the substrate); Homo sapiens, Mus musculus [Uchimura 2014]

Substrates and products:
- 7-amido-4-carbamoylmethylcoumarin-KHYRIVAS-K(DNP)R completely inactive; Homo sapiens [Shipway 2004]
- Lys or Arg residues are amino acids targeted by the enzyme; Homo sapiens, Mus musculus [Uchimura 2014]
- active prostasin does not cleave the epidermal growth factor receptor extracellular domain directly, purified active prostasin also does not cleave purified epidermal growth factor receptor; Homo sapiens [Chen 2010b]
- the matriptase zymogen is no substrate of prostasin; Homo sapiens [Buzza 2013]
- 7-amido-4-carbamoylmethylcoumarin-KHYRSVAS-K(DNP)R + H2O -> ?; Homo sapiens [Shipway 2004]
- 7-amido-4-carbamoylmethylcoumarin-KHYRSVAW-K(DNP)R + H2O -> ?; Homo sapiens [Shipway 2004]
- acetyl-DHYR-7-amido-4-carbamoylmethylcoumarin + H2O -> acetyl-DHYR + 7-amino-4-carbamoylmethylcoumarin (suboptimal substrate); Homo sapiens [Shipway 2004]
- acetyl-KDYR-7-amido-4-carbamoylmethylcoumarin + H2O -> acetyl-KDYR + 7-amino-4-carbamoylmethylcoumarin (suboptimal substrate); Homo sapiens [Shipway 2004]
- acetyl-KHDR-7-amido-4-carbamoylmethylcoumarin + H2O -> acetyl-KHDR + 7-amino-4-carbamoylmethylcoumarin (suboptimal substrate); Homo sapiens [Shipway 2004]
- acetyl-KHYR-7-amido-4-carbamoylmethylcoumarin + H2O -> acetyl-KHYR + 7-amino-4-carbamoylmethylcoumarin; Homo sapiens [Shipway 2004]
- acetyl-KHYR-7-amido-4-carbamoylmethylcoumarin + H2O -> acetyl-KHYR + 7-amino-4-carbamoylmethylcoumarin (optimal substrate); Homo sapiens [Shipway 2004]
- acetyl-KHYR-7-amido-4-methylcoumarin + H2O -> acetyl-KHYR + 7-amino-4-methylcoumarin; Homo sapiens [Shipway 2004, Rickert 2008]
- acetyl-PRLR-7-amido-4-carbamoylmethylcoumarin + H2O -> acetyl-PRLR + 7-amino-4-carbamoylmethylcoumarin; Homo sapiens [Chen 2009a]
- acetyl-PRLR-7-amido-4-carbamoylmethylcoumarin + H2O -> acetyl-PRLR + 7-amino-4-carbamoylmethylcoumarin (suboptimal substrate); Homo sapiens [Shipway 2004]
- benzyloxycarbonyl-Gly-Pro-Arg-7-amido-4-trifluoromethylcoumarin -> benzyloxycarbonyl-Gly-Pro-Arg + 7-amino-4-trifluoromethylcoumarin; Homo sapiens [Yu 1994]
- D-Phe-Phe-Arg 4-methylcoumarin 7-amide -> ?; Homo sapiens [Yu 1994]
- D-Phe-Phe-Arg-7-amido-4-methylcoumarin + H2O -> D-Phe-Phe-Arg + 7-amino-4-methylcoumarin; Homo sapiens [Yu 1994, Chao 2004]
- D-Pro-Phe-Arg 4-methylcoumarin 7-amide + H2O -> ? (fluorogenic substrate); Homo sapiens [Chen 2001]
- D-Pro-Phe-Arg 4-methylcoumarin 7-amide -> ?; Homo sapiens [Yu 1994]
- D-Pro-Phe-Arg-7-amido-4-methylcoumarin + H2O -> D-Pro-Phe-Arg + 7-amino-4-methylcoumarin; Homo sapiens [Yu 1994, Chao 2004]
- D-Val-Leu-Arg 4-methylcoumarin 7-amide -> ?; Homo sapiens [Yu 1994]
- D-Val-Leu-Arg-7-amido-4-methylcoumarin + H2O -> D-Val-Leu-Arg + 7-amino-4-methylcoumarin; Homo sapiens [Yu 1994, Chao 2004]
- epithelial sodium channel gamma subunit + H2O -> ? (the enzyme activates epithelial sodium channels by inducing cleavage of the gamma-subunit at a site distal to the furin cleavage site); Mus musculus [Bruns 2007]
- human Toll-like receptor 4 + H2O -> truncated Toll-like receptor 4 + ectodomain (reduction in the full-length form and reduction of the activation of the substrate. Substrate mutations K560A/K561A, K595A and R598A in the ectodomain abolish or reduce the enzyme activity, respectively); Homo sapiens [Uchimura 2014]
- N-t-Boc-Gln-Ala-Arg-7-amido-4-methylcoumarin + H2O -> ?; Homo sapiens [Chen 2004]
- tosyl-Gly-L-Pro-L-Arg-4-nitroanilide + H2O -> ?; Homo sapiens [Tong 2004]
- Z-Gly-Pro-Arg-7-amido-4-methylcoumarin + H2O -> Z-Gly-Pro-Arg + 7-amino-4-methylcoumarin; Homo sapiens [Yu 1994, Chao 2004]

Activators (+):
- NP-40, Triton X-100, 15% glycerol, up to 0.5 mM DTT and 0.25 mM beta-mercaptoethanol have no effect on enzyme activity; Homo sapiens [Shipway 2004]
- increases in urine of patients affected by primary aldosteronism after volume expansion; Homo sapiens [Olivieri 2005]
- prostasin mRNA expression in LNCaP cells is not responsive to dihydrotestosterone treatment; Homo sapiens [Chen 2006c]
- CHAPS (increases enzyme activity up to 4fold with increasing concentration); Homo sapiens [Shipway 2004]
- DMSO (increases enzyme activity up to 2fold with increasing concentration); Homo sapiens [Shipway 2004]
- hepsin (hepsin activates prostasin by cleaving in the amino-terminal pro-peptide region of prostasin at Arg44); Homo sapiens [Chen 2010b]
- matriptase; Mus musculus [List 2007]
- matriptase (matriptase activates prostasin by cleaving in the amino-terminal pro-peptide region of prostasin at Arg44); Homo sapiens [Chen 2010b]
- matriptase (prostasin activation is dependent on matriptase, prostasin activation is temporally coupled to matriptase autoactivation, prostatin activation is suppressed by matriptase knockdown and by blocking matriptase activation with sodium chloride); Homo sapiens [Chen 2010a]
- matriptase (prostasin is proteolytically activated by matriptase); Homo sapiens [Selzer-Plon 2009]
- matriptase (soluble matriptase efficiently converts soluble prostasin zymogen to an active two-chain form by endoproteolytic cleavage after Arg12 within the amino acid sequence QPR12-ITG); Mus musculus [Netzel-Arnett 2006]
- nerve growth factor (induces prostasin expression); Homo sapiens [Chen 2004]
- sterol-regulatory element-binding protein-1c; Homo sapiens [Chen 2006c]
- sterol-regulatory element-binding protein-2; Homo sapiens [Chen 2006c]
- transcription factor sterol regulatory element-binding protein-2 (up-regulates protein expression); Homo sapiens [Chen 2006b]
- ZnCl2 (with acetyl-PRLR-7-amino-3-carbamoylmethyl-4-methylcoumarin); Homo sapiens [Shipway 2004]

Inhibitors (-):
- not inhibited by alpha1-antitrypsin, alpha1-antitrypsinPDX, alpha1-antichymotrypsin, and soybean trypsin inhibitor; Homo sapiens [Shipway 2004]
- (3R)-N-[(1S)-5-amino-1-(1,3-benzoxazol-2-ylcarbonyl)pentyl]-1-[(2R)-2-[[(benzyloxy)carbonyl]amino]-4-phenylbutanoyl]-3-phenyl-L-prolinamide; Homo sapiens [Tully 2008]
- (3S)-N-[(1S)-5-amino-1-(1,3-benzoxazol-2-ylcarbonyl)pentyl]-1-[(2R)-2-[[(benzyloxy)carbonyl]amino]-4-phenylbutanoyl]-3-methyl-L-prolinamide; Homo sapiens [Tully 2008]
- (4R)-N-[(1S)-5-amino-1-(1,3-benzoxazol-2-ylcarbonyl)pentyl]-1-[(2R)-2-[[(benzyloxy)carbonyl]amino]-4-phenylbutanoyl]-4-([[4-(methylsulfonyl)benzyl]carbamoyl]oxy)-L-prolinamide; Homo sapiens [Tully 2008]
- (4R)-N-[(1S)-5-amino-1-(1,3-benzoxazol-2-ylcarbonyl)pentyl]-1-[(2R)-2-[[(benzyloxy)carbonyl]amino]-4-phenylbutanoyl]-4-(cyclohexylmethoxy)-L-prolinamide; Homo sapiens [Tully 2008]
- (4R)-N-[(1S)-5-amino-1-(1,3-benzoxazol-2-ylcarbonyl)pentyl]-1-[(2R)-2-[[(benzyloxy)carbonyl]amino]-4-phenylbutanoyl]-4-(cyclopentylmethoxy)-L-prolinamide; Homo sapiens [Tully 2008]
- (4R)-N-[(1S)-5-amino-1-(1,3-benzoxazol-2-ylcarbonyl)pentyl]-1-[(2R)-2-[[(benzyloxy)carbonyl]amino]-4-phenylbutanoyl]-4-[(4-chlorobenzyl)oxy]-L-prolinamide; Homo sapiens [Tully 2008]
- (4R)-N-[(1S)-5-amino-1-(1,3-benzoxazol-2-ylcarbonyl)pentyl]-1-[(2R)-2-[[(benzyloxy)carbonyl]amino]-4-phenylbutanoyl]-4-[(4-fluorobenzyl)oxy]-L-prolinamide; Homo sapiens [Tully 2008]
- (4R)-N-[(1S)-5-amino-1-(1,3-benzoxazol-2-ylcarbonyl)pentyl]-1-[(2R)-2-[[(benzyloxy)carbonyl]amino]-4-phenylbutanoyl]-4-[(4-methylbenzyl)oxy]-L-prolinamide; Homo sapiens [Tully 2008]
- (4R)-N-[(1S)-5-amino-1-(1,3-benzoxazol-2-ylcarbonyl)pentyl]-1-[(2R)-2-[[(benzyloxy)carbonyl]amino]-4-phenylbutanoyl]-4-[(dimethylcarbamoyl)oxy]-L-prolinamide; Homo sapiens [Tully 2008]
- (4R)-N-[(1S)-5-amino-1-(1,3-benzoxazol-2-ylcarbonyl)pentyl]-1-[(2R)-2-[[(benzyloxy)carbonyl]amino]-4-phenylbutanoyl]-4-[(morpholin-4-ylcarbonyl)oxy]-L-prolinamide; Homo sapiens [Tully 2008]
- (4R)-N-[(1S)-5-amino-1-(1,3-benzoxazol-2-ylcarbonyl)pentyl]-1-[(2R)-2-[[(benzyloxy)carbonyl]amino]-4-phenylbutanoyl]-4-[(phenylcarbamoyl)oxy]-L-prolinamide; Homo sapiens [Tully 2008]
- (4R)-N-[(1S)-5-amino-1-(1,3-benzoxazol-2-ylcarbonyl)pentyl]-1-[(2R)-2-[[(benzyloxy)carbonyl]amino]-4-phenylbutanoyl]-4-[(piperidin-1-ylcarbonyl)oxy]-L-prolinamide; Homo sapiens [Tully 2008]
- (4R)-N-[(1S)-5-amino-1-(1,3-benzoxazol-2-ylcarbonyl)pentyl]-1-[(2R)-2-[[(benzyloxy)carbonyl]amino]-4-phenylbutanoyl]-4-[(pyrrolidin-1-ylcarbonyl)oxy]-L-prolinamide; Homo sapiens [Tully 2008]
- (4R)-N-[(1S)-5-amino-1-(1,3-benzoxazol-2-ylcarbonyl)pentyl]-1-[(2R)-2-[[(benzyloxy)carbonyl]amino]-4-phenylbutanoyl]-4-[[3-(trifluoromethyl)benzyl]oxy]-L-prolinamide; Homo sapiens [Tully 2008]
- (4R)-N-[(1S)-5-amino-1-(1,3-benzoxazol-2-ylcarbonyl)pentyl]-1-[(2R)-2-[[(benzyloxy)carbonyl]amino]-4-phenylbutanoyl]-4-[[4-(trifluoromethyl)benzyl]oxy]-L-prolinamide; Homo sapiens [Tully 2008]
- (4R)-N-[(1S)-5-amino-1-(1,3-benzoxazol-2-ylcarbonyl)pentyl]-1-[(2R)-2-[[(benzyloxy)carbonyl]amino]-4-phenylbutanoyl]-4-hydroxy-L-prolinamide; Homo sapiens [Tully 2008]
- (4R)-N-[(1S)-5-amino-1-(1,3-benzoxazol-2-ylcarbonyl)pentyl]-4-(benzyloxy)-1-[(2R)-2-[[(benzyloxy)carbonyl]amino]-4-phenylbutanoyl]-L-prolinamide; Homo sapiens [Tully 2008]
- (4R)-N-[(1S)-5-amino-1-(1,3-benzoxazol-2-ylcarbonyl)pentyl]-4-[(benzylcarbamoyl)oxy]-1-[(2R)-2-[[(benzyloxy)carbonyl]amino]-4-phenylbutanoyl]-L-prolinamide; Homo sapiens [Tully 2008]
- antipain; Homo sapiens [Chao 2004]
- antipain (50% inhibition at 0.0064 mM); Homo sapiens [Yu 1994]
- Aprotinin; Homo sapiens [Shipway 2004, Chao 2004]
- Aprotinin (0.02 mg/ml, 41% inhibition within 60 min); Mus musculus [Liu 2002]
- Aprotinin (50% inhibition at 0.0000018 mM); Homo sapiens [Yu 1994]
- Aprotinin (completely inhibits); Homo sapiens [Tong 2004]
- Aprotinin (reversible binding to prostasin); Homo sapiens [Chen 2001]
- bacterial lipopolysaccharide (downregulation of mPro mRNA expression in the bladder, upregulation of inducible nitric oxide synthase, cyclooxygenase-2, interferon-gamma, TNF-alpha, IL-1beta, and IL-6); Mus musculus [Chen 2006a]
- bacterial lipopolysaccharide (viral promoter-driven expression of the human prostasin in the bladder of transgenic mice attenuates the bacterial lipopolysaccharide induction of nitric oxide synthase, whereas induction of cyclooxygenase-2, TNF-alpha, IL-1beta and IL-6 expression is not reduced); Homo sapiens [Chen 2006a]
- benzamidine; Homo sapiens [Chao 2004]
- benzamidine (50% inhibition at 0.86 mM); Homo sapiens [Yu 1994]
- benzamidine (completely inhibits); Homo sapiens [Tong 2004]
- benzyl [(1S)-2-[[(1S)-1-[[(1S)-5-amino-1-(1,3-benzoxazol-2-ylcarbonyl)pentyl]carbamoyl]-3-phenylpropyl]amino]-1-(1H-imidazol-4-ylmethyl)-2-oxoethyl]carbamate; Homo sapiens [Tully 2008]
- benzyl [(1S)-5-amino-1-[[(1S)-1-[[(1S)-5-amino-1-(1,3-benzoxazol-2-ylcarbonyl)pentyl]carbamoyl]-3-phenylpropyl]carbamoyl]pentyl]carbamate; Homo sapiens [Tully 2008]
- Brij 35 (activity decreases with increasing detergent concentration); Homo sapiens [Shipway 2004]
- CaCl2; Homo sapiens [Shipway 2004]
- CoCl2; Homo sapiens [Shipway 2004]
- CuCl2; Homo sapiens [Shipway 2004]
- EDTA (reduces enzyme activity by 30%); Homo sapiens [Shipway 2004]
- hepatocyte growth factor activator inhibitor-1; Homo sapiens [Chen 2010a]
- hepatocyte growth factor activator inhibitor-1 (HAI-1); Mus musculus [Miller 2013]
- hepatocyte growth factor activator inhibitor-1A; Homo sapiens [Selzer-Plon 2009]
- hepatocyte growth factor activator inhibitor-1B; Homo sapiens [Selzer-Plon 2009]
- leupeptin; Homo sapiens [Chao 2004]
- leupeptin (50% inhibition at 0.1 mM); Homo sapiens [Yu 1994]
- LiCl; Homo sapiens [Shipway 2004]
- MgCl2; Homo sapiens [Shipway 2004]
- N-[(1S)-1-[[(1S)-5-amino-1-(1,3-benzoxazol-2-ylcarbonyl)pentyl]carbamoyl]-3-methylbutyl]-N2-[(benzyloxy)carbonyl]-L-lysinamide; Homo sapiens [Tully 2008]
- N-[(1S)-1-[[(1S)-5-amino-1-(1,3-benzoxazol-2-ylcarbonyl)pentyl]carbamoyl]-3-methylbutyl]-Nalpha-[(benzyloxy)carbonyl]-L-histidinamide; Homo sapiens [Tully 2008]
- N-[(1S)-5-amino-1-(1,3-benzoxazol-2-ylcarbonyl)pentyl]-1-[(2R)-2-[[(benzyloxy)carbonyl]amino]-4-phenylbutanoyl]-L-prolinamide; Homo sapiens [Tully 2008]
- NaCl; Homo sapiens [Shipway 2004]
- NaF; Homo sapiens [Shipway 2004]
- NaI; Homo sapiens [Shipway 2004]
- NiCl2; Homo sapiens [Shipway 2004]
- placental bikunin; Homo sapiens [Shipway 2004]
- prostasin-binding protein; Homo sapiens, Mus musculus [Chao 2004]
- prostasin-binding protein (of mouse seminal vesicle fluid, binds covalently to prostasin, complete inhibition); Homo sapiens [Chen 2001]
- Protease nexin-1 (also known as glia-derived nexin or serpin E2); Homo sapiens [Selzer-Plon 2009]
- Protease nexin-1 (inhibits prostasin´s serine protease activity, capable of binding to membrane-anchored prostasin); Homo sapiens [Chen 2004]
- Protease nexin-1 forms an inactive complex with prostasin; Homo sapiens [Myerburg 2008]
- saline (reduces prostasin in nomotensive subjects); Homo sapiens [Olivieri 2005]
- Soybean trypsin inhibitor; Mus musculus [Liu 2002]
- spironolactone (decreases urinary prostasin in nomotensives in whom the renin/aldosterone axis is activated by a low Na+ intake, ineffective in individuals with high Na+ intake); Homo sapiens [Olivieri 2005]
- TGF-beta1 (suppresses prostasin promoter activity in a time- and concentration-dependent manner, inhibition of prostasin expression by the induction of IkappaBalpha and the subsequent inhibition of NF-kappaB/Rel activity, may inhibit sodium reabsorption through a reduction in prostasin expression and subsequent inhibition of ENaC activity); Rattus norvegicus [Tuyen 2005]
- Tween 20 (activity decreases with increasing detergent concentration); Homo sapiens [Shipway 2004]
- ZnCl2 (with acetyl-KHYR-7-amino-3-carbamoylmethyl-4-methylcoumarin); Homo sapiens [Shipway 2004]

Ki:
- 0.0000014 mM for Aprotinin; Homo sapiens [Shipway 2004]
- 0.000005 mM for placental bikunin; Homo sapiens [Shipway 2004]
- 0.000012 mM for (4R)-N-[(1S)-5-amino-1-(1,3-benzoxazol-2-ylcarbonyl)pentyl]-1-[(2R)-2-[[(benzyloxy)carbonyl]amino]-4-phenylbutanoyl]-4-[(4-chlorobenzyl)oxy]-L-prolinamide; Homo sapiens [Tully 2008]
- 0.000019 mM for (4R)-N-[(1S)-5-amino-1-(1,3-benzoxazol-2-ylcarbonyl)pentyl]-1-[(2R)-2-[[(benzyloxy)carbonyl]amino]-4-phenylbutanoyl]-4-(cyclohexylmethoxy)-L-prolinamide; Homo sapiens [Tully 2008]
- 0.000027 mM for (4R)-N-[(1S)-5-amino-1-(1,3-benzoxazol-2-ylcarbonyl)pentyl]-1-[(2R)-2-[[(benzyloxy)carbonyl]amino]-4-phenylbutanoyl]-4-[(4-fluorobenzyl)oxy]-L-prolinamide; Homo sapiens [Tully 2008]
- 0.000028 mM for (4R)-N-[(1S)-5-amino-1-(1,3-benzoxazol-2-ylcarbonyl)pentyl]-1-[(2R)-2-[[(benzyloxy)carbonyl]amino]-4-phenylbutanoyl]-4-[[4-(trifluoromethyl)benzyl]oxy]-L-prolinamide; Homo sapiens [Tully 2008]
- 0.000029 mM for (4R)-N-[(1S)-5-amino-1-(1,3-benzoxazol-2-ylcarbonyl)pentyl]-1-[(2R)-2-[[(benzyloxy)carbonyl]amino]-4-phenylbutanoyl]-4-[(piperidin-1-ylcarbonyl)oxy]-L-prolinamide; Homo sapiens [Tully 2008]
- 0.000041 mM for (4R)-N-[(1S)-5-amino-1-(1,3-benzoxazol-2-ylcarbonyl)pentyl]-1-[(2R)-2-[[(benzyloxy)carbonyl]amino]-4-phenylbutanoyl]-4-[[3-(trifluoromethyl)benzyl]oxy]-L-prolinamide; Homo sapiens [Tully 2008]
- 0.000045 mM for (4R)-N-[(1S)-5-amino-1-(1,3-benzoxazol-2-ylcarbonyl)pentyl]-1-[(2R)-2-[[(benzyloxy)carbonyl]amino]-4-phenylbutanoyl]-4-[(4-methylbenzyl)oxy]-L-prolinamide; Homo sapiens [Tully 2008]
- 0.000049 mM for (3S)-N-[(1S)-5-amino-1-(1,3-benzoxazol-2-ylcarbonyl)pentyl]-1-[(2R)-2-[[(benzyloxy)carbonyl]amino]-4-phenylbutanoyl]-3-methyl-L-prolinamide; Homo sapiens [Tully 2008]
- 0.000049 mM for (4R)-N-[(1S)-5-amino-1-(1,3-benzoxazol-2-ylcarbonyl)pentyl]-4-(benzyloxy)-1-[(2R)-2-[[(benzyloxy)carbonyl]amino]-4-phenylbutanoyl]-L-prolinamide; Homo sapiens [Tully 2008]
- 0.000065 mM for (4R)-N-[(1S)-5-amino-1-(1,3-benzoxazol-2-ylcarbonyl)pentyl]-1-[(2R)-2-[[(benzyloxy)carbonyl]amino]-4-phenylbutanoyl]-4-(cyclopentylmethoxy)-L-prolinamide; Homo sapiens [Tully 2008]
- 0.000065 mM for (4R)-N-[(1S)-5-amino-1-(1,3-benzoxazol-2-ylcarbonyl)pentyl]-4-[(benzylcarbamoyl)oxy]-1-[(2R)-2-[[(benzyloxy)carbonyl]amino]-4-phenylbutanoyl]-L-prolinamide; Homo sapiens [Tully 2008]
- 0.000101 mM for (4R)-N-[(1S)-5-amino-1-(1,3-benzoxazol-2-ylcarbonyl)pentyl]-1-[(2R)-2-[[(benzyloxy)carbonyl]amino]-4-phenylbutanoyl]-4-[(pyrrolidin-1-ylcarbonyl)oxy]-L-prolinamide; Homo sapiens [Tully 2008]
- 0.00013 mM for (4R)-N-[(1S)-5-amino-1-(1,3-benzoxazol-2-ylcarbonyl)pentyl]-1-[(2R)-2-[[(benzyloxy)carbonyl]amino]-4-phenylbutanoyl]-4-[(phenylcarbamoyl)oxy]-L-prolinamide; Homo sapiens [Tully 2008]
- 0.000176 mM for (4R)-N-[(1S)-5-amino-1-(1,3-benzoxazol-2-ylcarbonyl)pentyl]-1-[(2R)-2-[[(benzyloxy)carbonyl]amino]-4-phenylbutanoyl]-4-([[4-(methylsulfonyl)benzyl]carbamoyl]oxy)-L-prolinamide; Homo sapiens [Tully 2008]
- 0.000267 mM for (3R)-N-[(1S)-5-amino-1-(1,3-benzoxazol-2-ylcarbonyl)pentyl]-1-[(2R)-2-[[(benzyloxy)carbonyl]amino]-4-phenylbutanoyl]-3-phenyl-L-prolinamide; Homo sapiens [Tully 2008]
- 0.00051 mM for (4R)-N-[(1S)-5-amino-1-(1,3-benzoxazol-2-ylcarbonyl)pentyl]-1-[(2R)-2-[[(benzyloxy)carbonyl]amino]-4-phenylbutanoyl]-4-[(morpholin-4-ylcarbonyl)oxy]-L-prolinamide; Homo sapiens [Tully 2008]
- 0.00104 mM for (4R)-N-[(1S)-5-amino-1-(1,3-benzoxazol-2-ylcarbonyl)pentyl]-1-[(2R)-2-[[(benzyloxy)carbonyl]amino]-4-phenylbutanoyl]-4-hydroxy-L-prolinamide; Homo sapiens [Tully 2008]
- 0.0014 mM for N-[(1S)-5-amino-1-(1,3-benzoxazol-2-ylcarbonyl)pentyl]-1-[(2R)-2-[[(benzyloxy)carbonyl]amino]-4-phenylbutanoyl]-L-prolinamide; Homo sapiens [Tully 2008]
- 0.00155 mM for (4R)-N-[(1S)-5-amino-1-(1,3-benzoxazol-2-ylcarbonyl)pentyl]-1-[(2R)-2-[[(benzyloxy)carbonyl]amino]-4-phenylbutanoyl]-4-[(dimethylcarbamoyl)oxy]-L-prolinamide; Homo sapiens [Tully 2008]
- 0.0021 mM for benzyl [(1S)-2-[[(1S)-1-[[(1S)-5-amino-1-(1,3-benzoxazol-2-ylcarbonyl)pentyl]carbamoyl]-3-phenylpropyl]amino]-1-(1H-imidazol-4-ylmethyl)-2-oxoethyl]carbamate; Homo sapiens [Tully 2008]
- 0.0021 mM for CuCl2 (with acetyl-PRLR-7-amido-4-carbamoylmethylcoumarin); Homo sapiens [Shipway 2004]
- 0.0048 mM for ZnCl2 (with acetyl-PRLR-7-amido-4-carbamoylmethylcoumarin); Homo sapiens [Shipway 2004]
- 0.00572 mM for N-[(1S)-1-[[(1S)-5-amino-1-(1,3-benzoxazol-2-ylcarbonyl)pentyl]carbamoyl]-3-methylbutyl]-Nalpha-[(benzyloxy)carbonyl]-L-histidinamide; Homo sapiens [Tully 2008]
- 0.00578 mM for benzyl [(1S)-5-amino-1-[[(1S)-1-[[(1S)-5-amino-1-(1,3-benzoxazol-2-ylcarbonyl)pentyl]carbamoyl]-3-phenylpropyl]carbamoyl]pentyl]carbamate; Homo sapiens [Tully 2008]
- 0.01 mM for NiCl2 (with acetyl-PRLR-7-amido-4-carbamoylmethylcoumarin); Homo sapiens [Shipway 2004]
- 0.0152 mM for N-[(1S)-1-[[(1S)-5-amino-1-(1,3-benzoxazol-2-ylcarbonyl)pentyl]carbamoyl]-3-methylbutyl]-N2-[(benzyloxy)carbonyl]-L-lysinamide; Homo sapiens [Tully 2008]
- 0.047 mM for CoCl2 (with acetyl-PRLR-7-amido-4-carbamoylmethylcoumarin); Homo sapiens [Shipway 2004]
- 0.57 mM for CoCl2 (with acetyl-KHYR-7-amido-4-carbamoylmethylcoumarin); Homo sapiens [Shipway 2004]
- 1.15 mM for CaCl2 (with acetyl-KHYR-7-amido-4-carbamoylmethylcoumarin); Homo sapiens [Shipway 2004]
- 1.42 mM for MgCl2 (with acetyl-KHYR-7-amido-4-carbamoylmethylcoumarin); Homo sapiens [Shipway 2004]
- 16.4 mM for NaI (with acetyl-KHYR-7-amido-4-carbamoylmethylcoumarin); Homo sapiens [Shipway 2004]
- 21.3 mM for LiCl (with acetyl-KHYR-7-amido-4-carbamoylmethylcoumarin); Homo sapiens [Shipway 2004]
- 22.4 mM for NaCl (with acetyl-KHYR-7-amido-4-carbamoylmethylcoumarin); Homo sapiens [Shipway 2004]
- 26.3 mM for NaF (with acetyl-KHYR-7-amido-4-carbamoylmethylcoumarin); Homo sapiens [Shipway 2004]

References:
[Liu 2002] Liu, L.; Hering-Smith, K.S.; Schiro, F.R.; Hamm, L.L. Serine protease activity in M-1 cortical collecting duct cells (2002), Hypertension, 39, 860-864.
[Yu 1994] Yu, J.X.; Chao, L.; Chao, J. Prostasin is a novel human serine proteinase from seminal fluid. Purification, tissue distribution, and localization in prostate gland (1994), J. Biol. Chem., 269, 18843-18848.
[Chen 2001] Chen, L.M.; Skinner, M.L.; Kauffman, S.W.; Chao, J.; Chao, L.; Thaler, C.D.; Chai, K.X. Prostasin is a glycosylphosphatidylinositol-anchored active serine protease (2001), J. Biol. Chem., 276, 21434-21442.
[Tong 2004] Tong, Z.; Illek, B.; Bhagwandin, V.J.; Verghese, G.M.; Caughey, G.H. Prostasin, a membrane-anchored serine peptidase, regulates sodium currents in JME/CF15 cells, a cystic fibrosis airway epithelial cell line (2004), Am. J. Physiol. Lung Cell Mol. Physiol., 287, L928-L935.
[Chen 2006a] Chen, L.M.; Wang, C.; Chen, M.; Marcello, M.R.; Chao, J.; Chao, L.; Chai, K.X. Prostasin attenuates inducible nitric oxide synthase expression in lipopolysaccharide-induced urinary bladder inflammation (2006), Am. J. Physiol. Renal Physiol., 291, F567-F577.
[Shipway 2004] Shipway, A.; Danahay, H.; Williams, J.A.; Tully, D.C.; Backes, B.J.; Harris, J.L. Biochemical characterization of prostasin, a channel activating protease (2004), Biochem. Biophys. Res. Commun., 324, 953-963.
[Chao 2004] Chao, J. Prostasin (2004), Handbook of Proteolytic Enzymes (Barrett, A. J. , Rawlings, N. D. , Woessner, J. F. , Eds. ) Academic Press, 2, 1708-1709.
[Olivieri 2005] Olivieri, O.; Castagna, A.; Guarini, P.; Chiecchi, L.; Sabaini, G.; Pizzolo, F.; Corrocher, R.; Righetti, P.G. Urinary prostasin: a candidate marker of epithelial sodium channel activation in humans (2005), Hypertension, 46, 683-688.
[Tuyen 2005] Tuyen, d.o.G.; Kitamura, K.; Adachi, M.; Miyoshi, T.; Wakida, N.; Nagano, J.; Nonoguchi, H.; Tomita, K. Inhibition of prostasin expression by TGF-beta1 in renal epithelial cells (2005), Kidney Int., 67, 193-200.
[Chen 2004] Chen, L.M.; Zhang, X.; Chai, K.X. Regulation of prostasin expression and function in the prostate (2004), Prostate, 59, 1-12.
[Verghese 2006] Verghese, G.M.; Gutknecht, M.F.; Caughey, G.H. Prostasin regulates epithelial monolayer function: cell-specific Gpld1-mediated secretion and functional role for GPI anchor (2006), Am. J. Physiol., 291, C1258-C1270.
[Myerburg 2008] Myerburg, M.M.; McKenna, E.E.; Luke, C.J.; Frizzell, R.A.; Kleyman, T.R.; Pilewski, J.M. Prostasin expression is regulated by airway surface liquid volume and is increased in cystic fibrosis (2008), Am. J. Physiol. Lung Cell Mol. Physiol., 294, L932-L941.
[Chen 2006b] Chen, M.; Chen, L.M.; Chai, K.X. Mechanisms of sterol regulatory element-binding protein-2 (SREBP-2) regulation of human prostasin gene expression (2006), Biochem. Biophys. Res. Commun., 346, 1245-1253.
[Chen 2007] Chen, M.; Fu, Y.; Lin, C.; Chen, L.; Chai, K.X. Prostasin induces protease-dependent and independent molecular changes in the human prostate carcinoma cell line PC-3 (2007), Biochim. Biophys. Acta, 1773, 1133-1140.
[Netzel-Arnett 2006] Netzel-Arnett, S.; Currie, B.M.; Szabo, R.; Lin, C.Y.; Chen, L.M.; Chai, K.X.; Antalis, T.M.; Bugge, T.H.; List, K. Evidence for a matriptase-prostasin proteolytic cascade regulating terminal epidermal differentiation (2006), J. Biol. Chem., 281, 32941-32945.
[Bruns 2007] Bruns, J.B.; Carattino, M.D.; Sheng, S.; Maarouf, A.B.; Weisz, O.A.; Pilewski, J.M.; Hughey, R.P.; Kleyman, T.R. Epithelial Na+ channels are fully activated by furin- and prostasin-dependent release of an inhibitory peptide from the gamma-subunit (2007), J. Biol. Chem., 282, 6153-6160.
[List 2007] List, K.; Hobson, J.P.; Molinolo, A.; Bugge, T.H. Co-localization of the channel activating protease prostasin/(CAP1/PRSS8) with its candidate activator, matriptase (2007), J. Cell. Physiol., 213, 237-245.
[Lin 2006] Lin, H.Y.; Zhang, H.; Yang, Q.; Wang, H.X.; Wang, H.M.; Chai, K.X.; Chen, L.M.; Zhu, C. Expression of prostasin and protease nexin-1 in rhesus monkey (Macaca mulatta) endometrium and placenta during early pregnancy (2006), J. Histochem. Cytochem., 54, 1139-1147.
[Zhang 2007] Zhang, H.; Lin, H.Y.; Yang, Q.; Wang, H.X.; Chai, K.X.; Chen, L.M.; Zhu, C. Expression of prostasin serine protease and protease nexin-1 (PN-1) in rhesus monkey ovary during menstrual cycle and early pregnancy (2007), J. Histochem. Cytochem., 55, 1237-1244.
[Chen 2006c] Chen, M.; Chen, L.; Chai, K.X. Androgen regulation of prostasin gene expression is mediated by sterol-regulatory element-binding proteins and SLUG (2006), Prostate, 66, 911-920.
[Zhu 2008] Zhu, H.; Guo, D.; Li, K.; Yan, W.; Tan, Y.; Wang, X.; Treiber, F.A.; Chao, J.; Snieder, H.; Dong, Y. Prostasin: a possible candidate gene for human hypertension (2008), Am. J. Hypertens., 21, 1028-1033.
[Tully 2008] Tully, D.C.; Vidal, A.; Chatterjee, A.K.; Williams, J.A.; Roberts, M.J.; Petrassi, H.M.; Spraggon, G.; Bursulaya, B.; Pacoma, R.; Shipway, A.; Schumacher, A.M.; Danahay, H.; Harris, J.L. Discovery of inhibitors of the channel-activating protease prostasin (CAP1/PRSS8) utilizing structure-based design (2008), Bioorg. Med. Chem. Lett., 18, 5895-5899.
[Rickert 2008] Rickert, K.W.; Kelley, P.; Byrne, N.J.; Diehl, R.E.; Hall, D.L.; Montalvo, A.M.; Reid, J.C.; Shipman, J.M.; Thomas, B.W.; Munshi, S.K.; Darke, P.L.; Su, H.P. Structure of human prostasin, a target for the regulation of hypertension (2008), J. Biol. Chem., 283, 34864-34872.
[Spraggon 2009] Spraggon, G.; Hornsby, M.; Shipway, A.; Tully, D.C.; Bursulaya, B.; Danahay, H.; Harris, J.L.; Lesley, S.A. Active site conformational changes of prostasin provide a new mechanism of protease regulation by divalent cations (2009), Protein Sci., 18, 1081-1094.
[Selzer-Plon 2009] Selzer-Plon, J.; Bornholdt, J.; Friis, S.; Bisgaard, H.C.; Lothe, I.M.; Tveit, K.M.; Kure, E.H.; Vogel, U.; Vogel, L.K. Expression of prostasin and its inhibitors during colorectal cancer carcinogenesis (2009), BMC Cancer, 9, 201.
[Chen 2009a] Chen, L.; Verity, N.; Chai, K. Loss of prostasin (PRSS8) in human bladder transitional cell carcinoma cell lines is associated with epithelial-mesenchymal transition (EMT) (2009), BMC Cancer, 9, 377.
[Costa 2009] Costa, F.P.; Batista, E.L.; Zelmanowicz, A.; Svedman, C.; Devenz, G.; Alves, S.; Silva, A.S.; Garicochea, B. Prostasin, a potential tumor marker in ovarian cancer--a pilot study (2009), Clinics (Sao Paulo), 64, 641-644.
[Ma 2009] Ma, X.J.; Fu, Y.Y.; Li, Y.X.; Chen, L.M.; Chai, K.; Wang, Y.L. Prostasin inhibits cell invasion in human choriocarcinomal JEG-3 cells (2009), Histochem. Cell Biol., 132, 639-646.
[Fu 2010] Fu, Y.Y.; Gao, W.L.; Chen, M.; Chai, K.X.; Wang, Y.L.; Chen, L.M. Prostasin regulates human placental trophoblast cell proliferation via the epidermal growth factor receptor signaling pathway (2010), Hum. Reprod., 25, 623-632.
[Chen 2010a] Chen, Y.W.; Wang, J.K.; Chou, F.P.; Chen, C.Y.; Rorke, E.A.; Chen, L.M.; Chai, K.X.; Eckert, R.L.; Johnson, M.D.; Lin, C.Y. Regulation of the matriptase-prostasin cell surface proteolytic cascade by hepatocyte growth factor activator inhibitor-1 (HAI-1) during epidermal differentiation (2010), J. Biol. Chem., 285, 31755-31762.
[Chen 2010b] Chen, M.; Chen, L.M.; Lin, C.Y.; Chai, K.X. Hepsin activates prostasin and cleaves the extracellular domain of the epidermal growth factor receptor (2010), Mol. Cell. Biochem., 337, 259-266.
[Chen 2009b] Chen, L.M.; Hatfield, M.L.; Fu, Y.Y.; Chai, K.X. Prostasin regulates iNOS and cyclin D1 expression by modulating protease-activated receptor-2 signaling in prostate epithelial cells (2009), Prostate, 69, 1790-1801.
[Bergum 2012] Bergum, C.; Zoratti, G.; Boerner, J.; List, K. Strong expression association between matriptase and its substrate prostasin in breast cancer (2012), J. Cell. Physiol., 227, 1604-1609.
[Carattino 2014] Carattino, M.D.; Mueller, G.M.; Palmer, L.G.; Frindt, G.; Rued, A.C.; Hughey, R.P.; Kleyman, T.R. Prostasin interacts with the epithelial Na+ channel and facilitates cleavage of the gamma-subunit by a second protease (2014), Am. J. Physiol. Renal Physiol., 307, F1080-F1087.
[Miller 2013] Miller, G.S.; List, K. The matriptase-prostasin proteolytic cascade in epithelial development and pathology (2013), Cell Tissue Res., 351, 245-253.
[Buzza 2013] Buzza, M.S.; Martin, E.W.; Driesbaugh, K.H.; Desilets, A.; Leduc, R.; Antalis, T.M. Prostasin is required for matriptase activation in intestinal epithelial cells to regulate closure of the paracellular pathway (2013), J. Biol. Chem., 288, 10328-10337.
[Peters 2014] Peters, D.E.; Szabo, R.; Friis, S.; Shylo, N.A.; Uzzun Sales, K.; Holmbeck, K.; Bugge, T.H. The membrane-anchored serine protease prostasin (CAP1/PRSS8) supports epidermal development and postnatal homeostasis independent of its enzymatic activity (2014), J. Biol. Chem., 289, 14740-14749.
[Uchimura 2014] Uchimura, K.; Hayata, M.; Mizumoto, T.; Miyasato, Y.; Kakizoe, Y.; Morinaga, J.; Onoue, T.; Yamazoe, R.; Ueda, M.; Adachi, M.; Miyoshi, T.; Shiraishi, N.; Ogawa, W.; Fukuda, K.; Kondo, T.; Matsumura, T.; Araki, E.; Tomita, K.; Kitamura, K. The serine protease prostasin regulates hepatic insulin sensitivity by modulating TLR4 signalling (2014), Nat. Commun., 5, 3428.
[Tamir 2016] Tamir, A.; Gangadharan, A.; Balwani, S.; Tanaka, T.; Patel, U.; Hassan, A.; Benke, S.; Agas, A.; DAgostino, J.; Shin, D.; Yoon, S.; Goy, A.; Pecora, A.; Suh, K. The serine protease prostasin (PRSS8) is a potential biomarker for early detection of ovarian cancer (2016), J. Ovarian Res., 9, 20 .